EC 1.14.18.5: sphingolipid C4-monooxygenase

Reaction catalysed:
- a dihydroceramide + 2 Fe(II)-[cytochrome b5] + O2 + 2 H(+) = a phytoceramide + 2 Fe(III)-[cytochrome b5] + H2O
Other names: sphinganine C4-monooxygenase; sphingolipid C4-hydroxylase
Comments:
- The enzyme, which belongs to the familiy of endoplasmic reticular cytochrome b5-dependent enzymes, is involved in the biosynthesis of sphingolipids in eukaryotes.
- Some enzymes are bifunctional and also catalyze EC 1.14.19.17.
- Formerly EC 1.14.13.169.
Class: Oxidoreductases (EC 1.-.-.-) > Acting on paired donors, with incorporation or reduction of molecular oxygen. The oxygen incorporated need not be derived from O2 (EC 1.14.-.-) > With another compound as one donor, and incorporation of one atom of oxygen (EC 1.14.18.-)
Rhea reactions: an N-acylsphinganine + 2 Fe(II)-[cytochrome b5] + O2 + 2 H(+) = an N-acyl-(4R)-4-hydroxysphinganine + 2 Fe(III)-[cytochrome b5] + H2O (RHEA:46364); a dihydroceramide + 2 Fe(II)-[cytochrome b5] + O2 + 2 H(+) = a phytoceramide + 2 Fe(III)-[cytochrome b5] + H2O (RHEA:55808)
Cofactors recorded on its proteins: Fe cation (2)
Pathways recorded on its proteins:
- Membrane lipid metabolism; sphingolipid biosynthesis (6)
- Lipid metabolism; sphingolipid metabolism (1)

Swiss-Prot proteins (7 in 6 organisms):
- Arabidopsis thaliana (Mouse-ear cress): SBH1 (Q8VYI1), SBH2 (Q9AST3)
- Bos taurus (Bovine): DEGS2 (Q0II71)
- Caenorhabditis elegans: ttm-5 (G5EC63)
- Homo sapiens (Human): DEGS2 (Q6QHC5)
- Mus musculus (Mouse): Degs2 (Q8R2F2)
- Rattus norvegicus (Rat): Degs2 (Q564G3)
